OrfA, Halogenase (MITE MITE0000128; genpept UUL71895.1)

Cofactors: FAD
Previously referenced retired MIBiG ID BGC0002841.

Reaction 1: halogenation. FADH2-dependent halogenase in the biosynthesis of chloroalbofungin
  CO[C@H]1CC[C@@H](O)c2c1oc1c3c4c(c(O)c1c2=O)-c1c(cc2cc(C)n(C)c(=O)c2c1O)CC4OCO3 => CO[C@H]1CC[C@@H](O)c2c1oc1c3c4c(c(O)c1c2=O)-c1c(cc2c(Cl)c(C)n(C)c(=O)c2c1O)CC4OCO3 (Chlorinates albofungin to chloralbofungin) [intermediate]
  reaction SMARTS: [#6:1]-[#8:2]\[#6@@:3]1-[#6:9]2:[#8:10]:[#6:11]3:[#6:17](:[#6:18](=[#8:19]):[#6:8]:2-[#6@:6](\[#8:7])-[#6:5]-[#6:4]-1):[#6:15](-[#8:16]):[#6:14]1-[#6:20]2:[#6:32](-[#8:33]):[#6:31]4:[#6:23](:[#6:24]:[#6:25](:[#7:27](:[#6:29]:4=[#8:30])-[#6:28])-[#6:26]):[#6:22]:[#6:21]:2-[#6:34]-[#6:35]2-[#8:36]-[#6:37]-[#8:38]-[#6:12]:3:[#6:13]:1-2>>[#6:1]-[#8:2]\[#6@@:3]1-[#6:9]2:[#8:10]:[#6:11]3:[#6:17](:[#6:18](=[#8:19]):[#6:8]:2-[#6@:6](\[#8:7])-[#6:5]-[#6:4]-1):[#6:15](-[#8:16]):[#6:14]1-[#6:20]2:[#6:32](-[#8:33]):[#6:31]4:[#6:23](:[#6:24](:[#6:25](:[#7:27](:[#6:29]:4=[#8:30])-[#6:28])-[#6:26])-Cl):[#6:22]:[#6:21]:2-[#6:34]-[#6:35]2-[#8:36]-[#6:37]-[#8:38]-[#6:12]:3:[#6:13]:1-2
  evidence: Knock-out studies; doi:10.1128/aem.00806-22
Reaction 2: halogenation. FADH2-dependent halogenase in the biosynthesis of bromoalbofungin variants
  CO[C@H]1CC[C@@H](O)c2c1oc1c3c4c(c(O)c1c2=O)-c1c(cc2cc(C)n(C)c(=O)c2c1O)CC4OCO3 => CO[C@H]1CC[C@@H](O)c2c1oc1c3c4c(c(O)c1c2=O)-c1c(cc2c(Br)c(C)n(C)c(=O)c2c1O)CC4OCO3 (Brominates albofungin to bromalbofungin) [intermediate]
  reaction SMARTS: [#6:1]-[#8:2]\[#6@@:3]1-[#6:9]2:[#8:10]:[#6:11]3:[#6:17](:[#6:18](=[#8:19]):[#6:8]:2-[#6@:6](\[#8:7])-[#6:5]-[#6:4]-1):[#6:15](-[#8:16]):[#6:14]1-[#6:20]2:[#6:32](-[#8:33]):[#6:31]4:[#6:23](:[#6:24]:[#6:25](:[#7:27](:[#6:29]:4=[#8:30])-[#6:28])-[#6:26]):[#6:22]:[#6:21]:2-[#6:34]-[#6:35]2-[#8:36]-[#6:37]-[#8:38]-[#6:12]:3:[#6:13]:1-2>>[#6:1]-[#8:2]\[#6@@:3]1-[#6:9]2:[#8:10]:[#6:11]3:[#6:17](:[#6:18](=[#8:19]):[#6:8]:2-[#6@:6](\[#8:7])-[#6:5]-[#6:4]-1):[#6:15](-[#8:16]):[#6:14]1-[#6:20]2:[#6:32](-[#8:33]):[#6:31]4:[#6:23](:[#6:24](:[#6:25](:[#7:27](:[#6:29]:4=[#8:30])-[#6:28])-[#6:26])-Br):[#6:22]:[#6:21]:2-[#6:34]-[#6:35]2-[#8:36]-[#6:37]-[#8:38]-[#6:12]:3:[#6:13]:1-2
  evidence: Knock-out studies; doi:10.1128/aem.00806-22

References: doi:10.1128/aem.00806-22